Reaction: thiamine diphosphate (MNXM256) + ATP (MNXM3) = dTTP (MNXM394) + ADP (MNXM40333)
Not balanced or not checked.
Compounds:
- thiamine diphosphate (MNXM256; chebi:58937), C12H16N4O7P2S, charge -2, SMILES CC1=NC(N)=C(C[N+]2=CSC(CCOP(=O)([O-])OP(=O)([O-])[O-])=C2C)C=N1
- ATP (MNXM3; chebi:30616), C10H12N5O13P3, charge -4, SMILES NC1=NC=NC2=C1N=CN2[C@@H]1O[C@H](COP(=O)([O-])OP(=O)([O-])OP(=O)([O-])[O-])[C@@H](O)[C@H]1O
- dTTP (MNXM394; chebi:37568), C10H13N2O14P3, charge -4, SMILES CC1=CN([C@H]2C[C@H](O)[C@@H](COP(=O)([O-])OP(=O)([O-])OP(=O)([O-])[O-])O2)C(=O)NC1=O
- ADP (MNXM40333; chebi:456216), C10H12N5O10P2, charge -3, SMILES NC1=NC=NC2=C1N=CN2[C@@H]1O[C@H](COP(=O)([O-])OP(=O)([O-])[O-])[C@@H](O)[C@H]1O

The same reaction in each source database:
- ModelSEED: ATP + TPP = ADP + TTP

Names: DTDPKIN-RXN; reac_309

Source identifiers: ModelSEED rxn30662
MetaNetX MNXR179329
